Category: growth factor
Organism: Homo sapiens
Source: DGIdb, functional category of intercellular communication
Parent category: ligand

Members (156):
- ADA2, AGT, AMBN, AMELX, AMH, ANGPTL3, AREG, ARTN, BDNF, BMP1, BMP10, BMP15, BMP2, BMP3, BMP4, BMP5, BMP6, BMP7, BMP8A, BMP8B, BTC, CCN3, CCN6, CD320, CDNF, CLCF1, CLEC11A, CRIPTO3, CSF1, CSF2, CSF3, CSH1, CSH2, CSHL1, CSPG5, CXCL1, CXCL12, DKK1, EFEMP1, EGF, ENDOU, EPGN, EREG, FGF1, FGF10, FGF11, FGF12, FGF13, FGF14, FGF16
- FGF17, FGF18, FGF19, FGF2, FGF20, FGF21, FGF22, FGF23, FGF3, FGF4, FGF5, FGF6, FGF7, FGF8, FGF9, GDF1, GDF10, GDF11, GDF15, GDF2, GDF3, GDF5, GDF6, GDF7, GDF9, GDNF, GH1, GH2, GKN1, GMFB, GMFG, GPI, GRN, HBEGF, HDGF, HDGFL3, HGF, IGF1, IGF2, IL10, IL11, IL12A, IL12B, IL2, IL3, IL34, IL4, IL5, IL6, IL7
- IL9, INHA, INHBA, INHBB, INHBC, INHBE, JAG1, JAG2, KITLG, LACRT, LEFTY1, LEFTY2, LIF, MACC1, MANF, MDK, MIA, MSTN, NENF, NGF, NODAL, NRG1, NRG2, NRG3, NRG4, NRTN, NTF3, NTF4, OGN, OSGIN1, OSGIN2, OSM, PDGFA, PDGFB, PDGFC, PDGFD, PGF, PPBP, PROK1, PSPN, PTN, RABEP1, REG1A, TFF1, TGFA, TGFB1, TGFB2, TGFB3, THBS4, THPO
- TYMP, VEGFA, VEGFB, VEGFC, VEGFD, VGF